methanethiol:[Co(I) corrinoid protein] Co-methyltransferase
KEGG reaction R10001

Equation
Methanethiol + Co(I) corrinoid protein <=> Hydrogen sulfide + Methyl-Co(III) corrinoid protein

Compounds
- Hydrogen sulfide (C00283, H2S)
- Methanethiol (C00409, CH4S)
- Methyl-Co(III) corrinoid protein (C06020, C20H3CoN4R21)
- Co(I) corrinoid protein (C06021, C19CoN4R21)

Substrate-product pairs
- Methyl-Co(III) corrinoid protein / Co(I) corrinoid protein (RC01144)

Enzymes
- methylated-thiol---coenzyme M methyltransferase (EC 2.1.1.251)

Comment
- subsequently R10000
- specific for methylated-thiol corrinoid protein

Cross-references
- RHEA: 47191
